Ubtf (MGI:MGI:98512)
GO-CAM causal activity model. Organism: Mus musculus.

Annotated activities:
- Ubtf acts causally upstream of or within cellular response to leukemia inhibitory factor [PMID 20439489]
- Ubtf acts causally upstream of or within rDNA heterochromatin formation [PMID 19103806]
- Ubtf acts causally upstream of or within transcription elongation by RNA polymerase I [PMID 23562818]
- Ubtf has protein binding [PMID 11592397]
- Ubtf has protein binding; input Hdac1 [PMID 19796622]
Other statements:
- Ubtf (located in nucleolus) [PMID 14729462]
- Ubtf (located in nucleolus) [PMID 19103806]